A biosynthetic gene cluster
Organism: Paenibacillus larvae (NCBI taxon 1464)
Biosynthetic class: NRPS, Type I (thioesterases sevB (Type I); release by hydrolysis)
Locus: KF318360.1. Evidence linking the locus to the compound: Knock-out studies
Annotation: completeness partial, quality questionable.

Genes, in cluster order
sevA (AGZ03650.1; 1080 aa, + strand): sevA. predicted role: biosynthetic; domain order AMP-binding - PCP - Epimerization - TIGR01720
sevB (AGZ03651.1; 2796 aa, + strand): sevB. predicted role: biosynthetic; domain order NRPS-COM_Nterm - Condensation_DCL - AMP-binding - PCP - Epimerization - TIGR01720 - Condensation_DCL - AMP-binding - PCP - Thioesterase

Assembly line
Module 1 on sevA (NRPS type1): adenylation selecting phenylalanine [Structure-based inference [doi:10.1111/1462-2920.12417]] - epimerase
Module 2 on sevB (NRPS type1): condensation (DCL) - adenylation selecting alanine [Structure-based inference] - epimerase
Module 3 on sevB (NRPS type1): condensation (DCL) - adenylation selecting tryptophan [Structure-based inference [doi:10.1111/1462-2920.12417]]

References: doi:10.1111/1462-2920.12417, doi:10.1016/j.jbiotec.2014.12.008

This cluster makes sevadicin (MIBiG BGC0000426).

Compounds
sevadicin: C23H26N4O4, 422.1954 Da; SMILES C[C@H](C(=O)N[C@@H](CC1=CNC2=CC=CC=C21)C(=O)O)NC(=O)[C@@H](CC3=CC=CC=C3)N; bioactivity: Antibiotic (antibacterial); structure evidence: Total synthesis [doi:10.1016/j.jbiotec.2014.12.008, doi:10.1111/1462-2920.12417]; MS/MS [doi:10.1016/j.jbiotec.2014.12.008, doi:10.1111/1462-2920.12417]; database ids npatlas:NPA020366